Terpenoid biosynthesis in Lactuca sativa (Garden lettuce)

Class: Secondary metabolite biosynthesis

Member: Costunolide synthase, gene CYP71BL2, UniProt F8S1I0, EC 1.14.14.150
  germacra-1(10),4,11(13)-trien-12-oate + reduced [NADPH--hemoprotein reductase] + O2 = (+)-costunolide + oxidized [NADPH--hemoprotein reductase] + 2 H2O [RHEA:28230] PMID:21515683
  Cofactors: heme
  Location: Membrane; Single-pass type II membrane protein
  Function: Involved in the biosynthesis of germacrene-derived sesquiterpene lactones (PubMed:30468448). Component of the parthenolide biosynthetic pathway; parthenolide and conjugates are promising anti-cancer drugs highly active against colon cancer cells (PubMed:30468448). Hydroxylates germacrene A acid to 6-alpha-hydroxy-germacrne A acid, a precursor of sesquiterpene lactones that spontaneously undergoes a lactonization which yields costunolide (PubMed:21515683).
  Evidence for the pathway: curator inference (PMID:30468448)
Member: Germacrene A hydroxylase, gene GAO1, UniProt D5J9U8, EC 1.14.14.95
  (+)-(R)-germacrene A + 3 reduced [NADPH--hemoprotein reductase] + 3 O2 => germacra-1(10),4,11(13)-trien-12-oate + 3 oxidized [NADPH--hemoprotein reductase] + 4 H2O + 4 H(+) [RHEA:30303] PMID:20351109
  Cofactors: heme
  Location: Endoplasmic reticulum membrane; Single-pass type II membrane protein
  Function: Involved in the biosynthesis of germacrene-derived sesquiterpene lactones (PubMed:20351109). Catalyzes three consecutive oxidations of germacrene A to produce germacrene A acid (PubMed:20351109). Could also catalyze the three-step oxidation of non-natural substrate amorphadiene to artemisinic acid (PubMed:20351109).
  Evidence for the pathway: curator inference (PMID:30468448)
